Reaction: dolichyl phosphate (MNXM1107957) + D-Xylosylprotein (MNXM726725) = [Protein]-L-serine (MNXM728740) + Dolichyl D-xylosyl phosphate (MNXM735388)
Mass and charge balanced.
Compounds:
- dolichyl phosphate (MNXM1107957; chebi:16214), C25H45O4P, charge 0, SMILES CC(C)=CCC/C(C)=C/CC/C(C)=C/CC/C(C)=C\CCC(C)CCOP(=O)(O)O
- D-Xylosylprotein (MNXM726725; keggC:C02399), C9H14N2O7*2, charge 0, SMILES [*]NC(=O)[C@H](CO[C@@H]1OC[C@@H](O)[C@H](O)[C@H]1O)NC([*])=O
- [Protein]-L-serine (MNXM728740; keggC:C02189), C4H6N2O3*2, charge 0, SMILES [*]NC(=O)[C@H](CO)NC([*])=O
- Dolichyl D-xylosyl phosphate (MNXM735388; keggC:C01191), C30H53O8P, charge 0, SMILES CC(C)=CCC/C(C)=C/CC/C(C)=C/CC/C(C)=C\CCC(C)CCOP(=O)(O)O[C@@H]1OC[C@@H](O)[C@H](O)[C@H]1O

The same reaction in each source database:
- KEGG: Dolichyl D-xylosyl phosphate + [Protein]-L-serine <=> Dolichyl phosphate + D-Xylosylprotein

Names: dolichyl-D-xylosyl-phosphate:protein D-xylosyltransferase; dolichyl-xylosyl-phosphate--protein xylosyltransferase
EC numbers: 2.4.2.33 (dolichyl-xylosyl-phosphate--protein xylosyltransferase)
Source identifiers: KEGG R03356
MetaNetX MNXR148117
